Regulon: NorR regulon
Species: Delftia acidovorans SPH-1
Database: RegPrecise 3
Biological process: Nitrosative stress response
Effector: Nitric oxide
Regulator family: Fis
Regulator locus tag: Daci_1078
Regulog: NorR - Comamonadaceae
Regulator type: Transcription factor
Regulation mode: activator (repressor)
Size: 2 genes in 2 operons
Method: comparative genomics reconstruction; positions are relative to the first gene's start codon

Regulated operons:
Operon norR
  Sites: ATGCGTCAATATGACCTTC at -56 (score 4.3); CGCAGTCTTTATGACCACA at -10 (score 4.3)
  norR (Daci_1078): anaerobic nitric oxide reductase transcription regulator, Fis family
Operon hmp
  Sites: TGTGGTCATAAAGACTGCG at -129 (score 4.3); GAAGGTCATATTGACGCAT at -83 (score 4.3)
  hmp (Daci_1079): Flavohemoprotein (Hemoglobin-like protein) (Flavohemoglobin) (Nitric oxide dioxygenase) (EC 1.14.12.17)
